CHEBI:166824+CHEBI:53000+HLA-DPA1+HLA-DRB1
Organism: Homo sapiens
Identifier: complex of CHEBI:166824_CHEBI:53000_P01911_P20036

Regulation collected from pathway and interaction resources:
1. LAG3 (Lymphocyte activation gene 3 protein) inhibits CHEBI:166824+CHEBI:53000+HLA-DPA1+HLA-DRB1 [SIGNOR; PMID 35413245]